OVGP1 (oviductal glycoprotein 1, 120kDa)
Signalling relations curated in SPIKE. Organism: Homo sapiens.

Interacts with: RASA4 (IP) [PMID 16169070]